Model Exported from COBRA Toolbox (BioModels MODEL2408040004): Cysteine and methionine metabolism
Organism: an unnamed organism
18 reactions and 14 genes.

1. NITROGEN9, EC 4.4.1.13
   H2O + Cystathionine → Pyruvate + Ammonia + L-Homocysteine  (cytoplasm)

2. MET2, EC 2.5.1.49
   Hydrogen sulfide + O-Acetyl-L-homoserine ⇌ Acetate + L-Homocysteine  (cytoplasm)
   Genes: COBRAProtein171

3. MET3, EC 2.1.1.13
   L-Homocysteine + 5-methyltetrahydrofolate ⇌ L-Methionine + Tetrahydrofolate  (cytoplasm)
   Genes: COBRAProtein172

4. CYS1, EC 2.1.1.10
   L-Homocysteine + S-adenosyl-L-methionine ⇌ L-Methionine + S-Adenosyl-L-homocysteine  (cytoplasm)
   Genes: COBRAProtein173

5. CYS2, EC 3.3.1.1
   H2O + S-Adenosyl-L-homocysteine → L-Homocysteine + Adenosine  (cytoplasm)
   Genes: COBRAProtein174

6. CYS3, EC 2.5.1.6
   Adenosine 5'-triphosphate + H2O + L-Methionine → Orthophosphate + Pyrophosphate + S-adenosyl-L-methionine  (cytoplasm)
   Genes: COBRAProtein175

7. CYS6, EC 4.4.1.11
   H2O + L-Methionine → Ammonia + 2-Oxobutanoate + Methanethiol  (cytoplasm)
   Genes: COBRAProtein131

8. SULFUR4, EC 2.3.1.30
   L-Serine + Acetyl-CoA → CoA + O-Acetyl-L-serine  (cytoplasm)
   Genes: COBRAProtein139

9. SULFUR5, EC 2.5.1.47
   Hydrogen sulfide + O-Acetyl-L-serine → L-Cysteine + Acetate  (cytoplasm)

10. SULFUR6, EC 2.3.1.46
   Succinyl-CoA + L-Homoserine → CoA + O-Succinyl-L-homoserine  (cytoplasm)
   Genes: COBRAProtein142

11. SULFUR8, EC 1.8.7.1
   3 H2O + 6 Oxidized ferredoxin + Hydrogen sulfide ⇌ 6 Hydron + 6 Reduced ferredoxin + Sulfite  (cytoplasm)

12. SULFUR11, EC 1.8.4.8
   Hydron + NADPH + 3'-Phosphoadenylyl sulfate ⇌ NADP+ + Sulfite + Adenosine 3',5'-bisphosphate  (cytoplasm)
   Genes: COBRAProtein134 or COBRAProtein135 or COBRAProtein136

13. SULFUR12, EC 3.1.3.7
   H2O + Adenosine 3',5'-bisphosphate → Orthophosphate + Adenosine 5'-monophosphate  (cytoplasm)

14. SULFUR9, EC 2.7.1.25
   Adenosine 5'-triphosphate + Adenylyl sulfate → Adenosine 5'-diphosphate + 3'-Phosphoadenylyl sulfate  (cytoplasm)

15. MET1, EC 2.3.1.31
   Acetyl-CoA + L-Homoserine ⇌ CoA + O-Acetyl-L-homoserine  (cytoplasm)
   Genes: COBRAProtein142

16. CYS4, EC 2.4.2.28
   Orthophosphate + 5'-Methylthioadenosine → 5-Methylthio-D-ribose 1-phosphate + Adenine  (cytoplasm)
   Genes: COBRAProtein176

17. CYS5, EC 5.3.1.23
   5-Methylthio-D-ribose 1-phosphate → S-Methyl-5-thio-D-ribulose 1-phosphate  (cytoplasm)
   Genes: COBRAProtein177

18. CYS7, EC 2.6.1.57
   L-Glutamate + 4-Methylthio-2-oxobutanoic acid → L-Methionine + 2-Oxoglutarate  (cytoplasm)
   Genes: COBRAProtein178
   Note: ?? Not in metacyc